Pathway: 3-deoxy-D-manno-octulosonate biosynthesis
Organism: Pseudomonas fluorescens (strain Pf0-1)

Class: Carbohydrate biosynthesis

Sub-pathway: 3-deoxy-D-manno-octulosonate from D-ribulose 5-phosphate
Step 2 of 3: 2-dehydro-3-deoxyphosphooctonate aldolase, gene kdsA (Pfl01_1120), UniProt Q3KH93, EC 2.5.1.55
  D-arabinose 5-phosphate + phosphoenolpyruvate + H2O = 3-deoxy-alpha-D-manno-2-octulosonate-8-phosphate + phosphate [RHEA:14053]
  Location: Cytoplasm
  Evidence for the pathway: by sequence model
